Pathway figure: Genetic pathway predicted to regulate the interaction between 5-HT synthesis, transport and degradation and the stress response mediated by the HPA axis
Paper: Modeling of the hypothalamic-pituitary-adrenal axis-mediated interaction between the serotonin regulation pathway and the stress response using a Boolean approximation: a novel study of depression. Oscar Andrés Moreno-Ramos, et al. Theor Biol Med Model. 2013;10:59-59. PMC3856587, F2
Candidate Homo sapiens genes, from OCR of the figure and alias matching: BDNF, CRH, SNAR-E

Caption: The genetic pathway predicted to regulate the interaction between 5-HT synthesis, transport and degradation and the stress response mediated by the HPA axis. This figure was generated using the computational program CellDesigner 4.1. * Nodes located in the dorsal Raphe nucleus (DRN) cells.
